Organism: Homo sapiens
Source: CollecTRI
Content: signed transcription factor to target gene interactions collected from curated and text-mined resources

Repressed targets (1):
- EREG (epiregulin): ExTRI, TRRUST; PMID 23074094

Targets with no sign in the literature, counted as activated by default (9):
- BCOR (BCL6 corepressor): ExTRI; PMID 23074094
- CD44 (CD44 molecule (IN blood group)): ExTRI; PMID 24553073
- CDK6 (cyclin dependent kinase 6): ExTRI; PMID 24482232
- CDKN1B (cyclin dependent kinase inhibitor 1B): ExTRI; PMID 23559091
- CDKN2B (cyclin dependent kinase inhibitor 2B): ExTRI; PMID 23559091
- FGFR1 (fibroblast growth factor receptor 1): ExTRI; PMID 22719268
- KDM2B (lysine demethylase 2B): ExTRI; PMID 23559091
- NANOG (Nanog homeobox): TRRUST; PMID 23872478
- SOX2 (SRY-box transcription factor 2): TRRUST; PMID 23872478

Transcription factor: KDM2A (lysine demethylase 2A)
